Organism: Laribacter hongkongensis (strain HLHK9)

Member: Phosphate acyltransferase, gene plsX (LHK_00573), UniProt C1DCE9, EC 2.3.1.274
  a fatty acyl-[ACP] + phosphate = an acyl phosphate + holo-[ACP] [RHEA:42292]
  Location: Cytoplasm
  Function: Catalyzes the reversible formation of acyl-phosphate (acyl-PO(4)) from acyl-[acyl-carrier-protein] (acyl-ACP). This enzyme utilizes acyl-ACP as fatty acyl donor, but not acyl-CoA.
  Evidence for the pathway: by sequence model
Member: Glycerol-3-phosphate acyltransferase, gene plsY (LHK_00623), UniProt C1DCY1, EC 2.3.1.275
  an acyl phosphate + sn-glycerol 3-phosphate = a 1-acyl-sn-glycero-3-phosphate + phosphate [RHEA:34075]
  Location: Cell inner membrane; Multi-pass membrane protein
  Evidence for the pathway: by sequence model

Pathway: phospholipid metabolism (lipid metabolism) in Laribacter hongkongensis (strain HLHK9).
